Pathway figure: Fibroblast Growth Factor (FGF) Signaling in Tissue Repair and Regeneration
Paper: The Role of Fibroblast Growth Factor (FGF) Signaling in Tissue Repair and Regeneration. Mariya Farooq, et al. Cells. 2021 Nov;10(11):3242. PMC8622657, F3
Text mining of the figure suggests these Homo sapiens genes: CBL, GRB2, GAB1

Caption: FGF signaling pathway. When a ligand interacts with an FGFR, it causes conformational changes in the receptor, leading to receptor dimerization and thus FGFR activation. When FGFR is activated, FRS2a is phosphorylated, causing FGFR substrate to attach to the Src Homology 2 (SH2) domain-containing adaptor growth factor receptor-bound protein 2 (GRB2). GRB2 binds SOS, GRB2-associated-binding protein 1 (GAB1), and Casitas B-cell lymphoma (Cbl) protein via the SH3 domain and stimulates Ras/Raf and mitogen-activated protein kinases (MAPK), including ERK, p38, and JNK. In addition to MAP kinases, STAT, PI3K, and PLCγ pathway is also activated.
